MNXR190786: CDP-digeranyl-sn-glycero-myo-inositol 3-phosphatidyltransferase

Reaction: CMP + 2,3-di-O-geranyl-sn-glycero-1-phospho-myo-inositol = myo-inositol + CDP-2,3-digeranylgeranyl-sn-glycerol
Not balanced or not checked.
Compounds:
- CMP (MNXM1103302; chebi:60377), C9H12N3O8P, charge -2, SMILES NC1=NC(=O)N([C@@H]2O[C@H](COP(=O)([O-])[O-])[C@@H](O)[C@H]2O)C=C1
- 2,3-di-O-geranyl-sn-glycero-1-phospho-myo-inositol (MNXM6669; biggM:dggpi)
- myo-inositol (MNXM1105941; chebi:17268), C6H12O6, charge 0, SMILES O[C@H]1[C@H](O)[C@@H](O)[C@H](O)[C@@H](O)[C@H]1O
- CDP-2,3-digeranylgeranyl-sn-glycerol (MNXM90612; biggM:cdgggp)

The same reaction in each source database:
- BiGG CDGGIPT: CMP C9H12N3O8P + H+ + 2,3-di-O-geranyl-sn-glycero-1-phospho-myo-inositol = Myo-Inositol + CDP-2,3-digeranylgeranyl-sn-glycerol
- ModelSEED rxn10460 (CDP-digeranyl-sn-glycero-myo-inositol 3-phosphatidyltransferase; CDGGIPT): L-Inositol + CDP-2,3-digeranylgeranyl-sn-glycerol = CMP + H+ + 2,3-di-O-geranyl-sn-glycero-1-phospho-myo-inositol
